tetrahydrocolumbamine
Homo sapiens, Comparative Toxicogenomics Database, MeSH C092892

Interactions in context:
- tetrahydrocolumbamine inhibits the reaction [Epinephrine results in increased activity of ADRB2 protein] (PMID 30155694)
